Possible Homo sapiens genes, matched automatically to the figure's text: CSHL1, NOTCH4, FLT4, KDR, NOTCH3, NOTCH1, NOTCH2

Caption: A- The knowledge acquired on canonical Notch signaling offers several targets to modulate the pathway. The generation of Notch Intracellular Domain (NICD) could be restricted by targeting the processing of Notch after cleavage by Furin (S1), metalloproteases (S2) and/or γ-secretase complex (S3). Modulation of Notch signaling can also be achieved by affecting the interaction of with the transcriptional complex (MAML/CSL). These approaches have caveats and OFF-targets effects. Disruption of Notch signaling can be accomplished by perturbation of Ligand/Receptor interactions. B- Blockade of Notch signaling by ligand-specific Notch decoy peptides. N1–13 specifically inhibits DLL binding to Notch leading to hyper-sprouting angiogenesis secondary to VEGFR-2 overexpression. In contrast, N10–24 binds and blocks JAG-mediated Notch signaling resulting in overexpression of VEGFR-2 together with soluble VEGFR-1 (sVEGFR1) that competes with VEGFR-2. As a result, endothelial proliferation and angiogenesis are blocked. In addition, specific blockade of JAG-mediated Notch signaling affects pericyte coverage and subsequent vascular integrity. Finally, N1–24 a pan-Notch inhibitor, have dominant ligand-effect depending on context. The use of either of the decoy Notch peptides blocks functional angiogenesis and decreases tumor growth.
Paper: Blockade of specific Notch ligands: A new promising approach in cancer therapy. Anaïs Briot, et al. Cancer Discov. ;5(2):112-114. PMC4342039, F1
Pathway figure: A- The knowledge acquired on canonical Notch signaling offers several targets to modulate the pathway
